Curated chemical-gene interactions, Comparative Toxicogenomics Database (part 1 of 3)
Organism: Mus musculus

The compound affects the expression of mRNA:
- Acadm, Anxa2, App, Arhgef12, Calm1, Cav1, Cavin1, Cd36, Clic4, Copg2, Fgf1, Grb14, Hdhd2, Hycc2, Igfbp5, Ipo11, Iqgap1, Large1, Lpgat1, Mest, Ndc1, Ndufb9, Nek7, Nid1, Npr3, Osbpl8, Pakap, Pcyox1, Pik3ca, Prkd3, Prps1, Ramp2, Rfng, Rpl28, Rps28, Rps8, Ryk, Sepsecs, Serpinb6a, Sestd1, Sipa1l1, Sorbs2, Sparc, Sptbn1, Stim2, Tpm4, Tsen2, Vim, Zdhhc2, Zwilch (PMID 19030233)
- Acaca, Lipe, Pparg (PMID 20110567)

The compound results in increased expression of mRNA:
- Acacb, G6pc3, Lipc, Pck1, Scarb1 (PMID 20110567)
- Adipoq, Gapdh (PMID 16282221)
- Agap2, Klf4 (PMID 30910812)

The compound results in decreased expression of mRNA:
- Cnr1, Fasn, Gpld1, Scd1, Tnf (PMID 20110567)
- Mir466j, Mir762, Ntn1 (PMID 30910812)

The compound results in decreased expression of protein:
- Gfap, Icam1, Rela, Vcam1 (PMID 21373835)
- INS (PMID 20110567)
- Ins1 (PMID 26563389)
- Plin2 (PMID 31570772)

The compound results in decreased activity of protein:
- Mapk1, Mapk3 (PMID 16282221)

The compound results in increased expression of protein:
- Adipoq (PMID 20110567)

The compound results in increased secretion of protein:
- Apob (PMID 20110567)

The compound affects the expression of protein:
- Cartpt (PMID 16131814)

The compound affects the localization of protein:
- Cnr1 (PMID 27513693)

The compound binds to protein:
- Cnr1 (PMID 16113085)

Interactions in context:
- the compound inhibits the reaction [Dietary Fats results in increased expression of ACADM mRNA] (PMID 19030233)
- the compound inhibits the reaction [Dietary Fats results in increased expression of ACBD5 mRNA] (PMID 19030233)
- the compound inhibits the reaction [Dietary Fats results in increased expression of ACTR2 mRNA] (PMID 19030233)
- the compound inhibits the reaction [Dietary Fats results in increased expression of ADAMTS1 mRNA] (PMID 19030233)
- the compound inhibits the reaction [MIR762 mRNA results in decreased expression of AGAP2 mRNA] (PMID 30910812)
- the compound promotes the reaction [Dietary Fats results in increased expression of AGAP2 mRNA] (PMID 30910812)
- the compound inhibits the reaction [Dietary Fats results in decreased expression of ALKBH1 mRNA] (PMID 19030233)
- the compound inhibits the reaction [Dietary Fats results in increased expression of ANXA1 mRNA] (PMID 19030233)
- the compound inhibits the reaction [Dietary Fats results in increased expression of ANXA2 mRNA] (PMID 19030233)
- the compound inhibits the reaction [Dietary Fats results in increased expression of APP mRNA] (PMID 19030233)
- the compound promotes the reaction [Dietary Fats results in increased expression of ARG1] (PMID 30910812)
- the compound inhibits the reaction [Dietary Fats results in increased expression of ARHGEF12 mRNA] (PMID 19030233)
- the compound inhibits the reaction [Dietary Fats results in increased expression of ARPP19 mRNA] (PMID 19030233)
- the compound inhibits the reaction [Dietary Fats results in decreased expression of ATP5ME mRNA] (PMID 19030233)
- the compound inhibits the reaction [Dietary Fats results in increased expression of ATRNL1 mRNA] (PMID 19030233)
- the compound inhibits the reaction [forsythiaside inhibits the reaction [amyloid beta-protein (25-35) results in increased expression of BAX protein]] (PMID 30769029)
- the compound inhibits the reaction [forsythiaside inhibits the reaction [amyloid beta-protein (25-35) results in decreased expression of BCL2 protein]] (PMID 30769029)
- the compound inhibits the reaction [LEP gene mutant form results in decreased expression of BCL2 protein] (PMID 26967640)
- the compound inhibits the reaction [Dronabinol results in increased expression of BDNF mRNA] (PMID 20929960)
- the compound inhibits the reaction [Dietary Fats results in increased expression of BRAF mRNA] (PMID 19030233)
- the compound inhibits the reaction [Dietary Fats results in increased expression of BZW1 mRNA] (PMID 19030233)
- the compound inhibits the reaction [Dietary Fats results in increased expression of C1GALT1 mRNA] (PMID 19030233)
- the compound inhibits the reaction [Dietary Fats results in increased expression of CAB39L mRNA] (PMID 19030233)
- the compound inhibits the reaction [Dietary Fats results in increased expression of CALM1 mRNA] (PMID 19030233)
- the compound inhibits the reaction [Dietary Fats results in increased expression of CANX mRNA] (PMID 19030233)
- the compound inhibits the reaction [Dietary Fats results in increased expression of CAPN7 mRNA] (PMID 19030233)
- CARTPT results in increased susceptibility to the compound (PMID 16131814)
- FAAH affects the reaction [the compound affects the expression of CARTPT protein] (PMID 16131814)
- the compound inhibits the reaction [Dietary Fats results in increased expression of CASP12 mRNA] (PMID 19030233)
- the compound inhibits the reaction [forsythiaside inhibits the reaction [amyloid beta-protein (25-35) results in increased cleavage of CASP3 protein]] (PMID 30769029)
- the compound inhibits the reaction [JZL 184 inhibits the reaction [Sulfur Dioxide results in increased cleavage of and results in increased activity of CASP3 protein]] (PMID 26209559)
- the compound inhibits the reaction [Dietary Fats results in increased expression of CAV1 mRNA] (PMID 19030233)
- the compound inhibits the reaction [Dietary Fats results in increased expression of CAV2 mRNA] (PMID 19030233)
- the compound inhibits the reaction [Dietary Fats results in increased expression of CCAR1 mRNA] (PMID 19030233)
- the compound inhibits the reaction [3-(2-hydroxy-4-(1,1-dimethylheptyl)phenyl)-4-(3-hydroxypropyl)cyclohexanol results in increased expression of CCL2] (PMID 32832534)
- the compound inhibits the reaction [3-(2-hydroxy-4-(1,1-dimethylheptyl)phenyl)-4-(3-hydroxypropyl)cyclohexanol results in increased expression of CCL3] (PMID 32832534)
- the compound inhibits the reaction [LEP gene mutant form results in decreased expression of CCND2 protein] (PMID 26967640)
- the compound inhibits the reaction [Dietary Fats results in increased expression of CCNG1 mRNA] (PMID 19030233)
- the compound inhibits the reaction [Dietary Fats results in increased expression of CCPG1 mRNA] (PMID 19030233)
- [the compound co-treated with MIR762 mRNA] affects the expression of CCR7 mRNA (PMID 30910812)
- the compound inhibits the reaction [Dietary Fats results in increased expression of CD36 mRNA] (PMID 19030233)
- the compound inhibits the reaction [Dietary Fats results in increased expression of CDC73 mRNA] (PMID 19030233)
- the compound inhibits the reaction [Ethanol results in increased activity of CDK5 protein] (PMID 30143782)
- the compound inhibits the reaction [[Ethanol results in increased activity of CDK5 protein] which results in increased degradation of CDK5R1 protein] (PMID 30143782)
- the compound inhibits the reaction [Dietary Fats results in increased expression of CDKL2 mRNA] (PMID 19030233)
- the compound inhibits the reaction [butylparaben results in increased expression of CEBPA mRNA] (PMID 27659731)
- the compound inhibits the reaction [Dietary Fats results in decreased expression of CEBPD mRNA] (PMID 19030233)
- the compound inhibits the reaction [Dietary Fats results in increased expression of CHD9 mRNA] (PMID 19030233)
- the compound inhibits the reaction [Dietary Fats results in increased expression of CLIC4 mRNA] (PMID 19030233)
- the compound inhibits the reaction [Dietary Fats results in increased expression of CLTC mRNA] (PMID 19030233)
- the compound inhibits the reaction [Dietary Fats results in increased expression of CNOT1 mRNA] (PMID 19030233)
- the compound inhibits the reaction [Dronabinol results in increased expression of CNP protein] (PMID 32956517)
- 6-methyl-3-(2-nitro-1-(thiophen-2-yl)propyl)-2-phenyl-1H-indole inhibits the reaction [the compound binds to CNR1 protein] (PMID 26052038)
- the compound binds to and results in decreased activity of CNR1 protein (PMID 12560108, 16148442, 27307500)
- [the compound binds to and results in decreased activity of CNR1 protein] which affects the expression of FOS protein (PMID 15280883)
- [the compound binds to and results in decreased activity of CNR1 protein] which results in decreased susceptibility to Nicotine (PMID 16416159)
- the compound inhibits the reaction [3-(2-hydroxy-4-(1,1-dimethylheptyl)phenyl)-4-(3-hydroxypropyl)cyclohexanol binds to and results in increased activity of CNR1 protein] (PMID 18536748)
- the compound inhibits the reaction [[3-(2-hydroxy-4-(1,1-dimethylheptyl)phenyl)-4-(3-hydroxypropyl)cyclohexanol binds to and results in increased activity of CNR1 protein] inhibits the reaction [Lipopolysaccharides results in increased transport of Nitric Oxide]] (PMID 11891798)
- the compound inhibits the reaction [3-(2-hydroxy-4-(1,1-dimethylheptyl)phenyl)-4-(3-hydroxypropyl)cyclohexanol results in increased expression of CNR1 mRNA] (PMID 32832534)
- the compound inhibits the reaction [5F-ADB cannabinoid binds to and results in increased activity of CNR1 protein] (PMID 35201352)
- the compound inhibits the reaction [5F-ADB cannabinoid metabolite binds to and results in increased activity of CNR1 protein] (PMID 35201352)
- the compound inhibits the reaction [[anandamide binds to and results in increased activity of CNR1 protein] inhibits the reaction [Lipopolysaccharides results in increased transport of Nitric Oxide]] (PMID 11891798)
- the compound inhibits the reaction [HU 211 binds to and results in increased activity of CNR1 protein] (PMID 18536748)
- the compound inhibits the reaction [Dietary Fats results in increased expression of COPG2 mRNA] (PMID 19030233)
- the compound inhibits the reaction [Dronabinol results in decreased expression of and results in decreased phosphorylation of CREB1 protein] (PMID 19912468)
- the compound inhibits the reaction [Dietary Fats results in increased expression of CREB3L2 mRNA] (PMID 19030233)
- the compound inhibits the reaction [Dietary Fats results in increased expression of CSDE1 mRNA] (PMID 19030233)
- the compound inhibits the reaction [Dietary Fats results in increased expression of CUL1 mRNA] (PMID 19030233)
- the compound inhibits the reaction [Dietary Fats results in increased expression of CUL3 mRNA] (PMID 19030233)
- the compound inhibits the reaction [Dietary Fats results in increased expression of CXADR mRNA] (PMID 19030233)
- the compound inhibits the reaction [3-(2-hydroxy-4-(1,1-dimethylheptyl)phenyl)-4-(3-hydroxypropyl)cyclohexanol results in increased expression of CXCL1] (PMID 32832534)
- the compound inhibits the reaction [3-(2-hydroxy-4-(1,1-dimethylheptyl)phenyl)-4-(3-hydroxypropyl)cyclohexanol results in increased expression of CXCL10] (PMID 32832534)
- the compound inhibits the reaction [Dietary Fats results in increased expression of CYP4V3 mRNA] (PMID 19030233)
- the compound inhibits the reaction [Dietary Fats results in decreased expression of DDX27 mRNA] (PMID 19030233)
- the compound inhibits the reaction [Dietary Fats results in increased expression of DDX3X mRNA] (PMID 19030233)
- the compound inhibits the reaction [Dietary Fats results in increased expression of DNAJC10 mRNA] (PMID 19030233)
- the compound inhibits the reaction [Dietary Fats results in increased expression of DPP4 mRNA] (PMID 19030233)
- the compound inhibits the reaction [Dietary Fats results in increased expression of DR1 mRNA] (PMID 19030233)
- the compound inhibits the reaction [Dietary Fats results in increased expression of DYNC1I2 mRNA] (PMID 19030233)
- the compound inhibits the reaction [Dietary Fats results in increased expression of EDEM1 mRNA] (PMID 19030233)
- the compound inhibits the reaction [Dietary Fats results in increased expression of EFNA5 mRNA] (PMID 19030233)
- the compound inhibits the reaction [Ethanol promotes the reaction [EHMT2 protein binds to RAC1 promoter]] (PMID 30143782)
- the compound inhibits the reaction [Dietary Fats results in increased expression of EIF4G2 mRNA] (PMID 19030233)
- the compound inhibits the reaction [Dietary Fats results in increased expression of EIF5 mRNA] (PMID 19030233)
- the compound inhibits the reaction [Dietary Fats results in increased expression of ELL2 mRNA] (PMID 19030233)
- the compound inhibits the reaction [Dietary Fats results in increased expression of EPS15 mRNA] (PMID 19030233)
- the compound inhibits the reaction [Dietary Fats results in increased expression of ERMP1 mRNA] (PMID 19030233)
- the compound inhibits the reaction [FAAH gene mutant form results in increased susceptibility to anandamide] (PMID 27385208)
- the compound inhibits the reaction [Dietary Fats results in increased expression of FAM199X mRNA] (PMID 19030233)
- the compound inhibits the reaction [Dietary Fats results in increased expression of FAR1 mRNA] (PMID 19030233)
- the compound inhibits the reaction [Dietary Fats results in decreased expression of FASN mRNA] (PMID 19030233)
- the compound inhibits the reaction [Dietary Fats results in increased expression of FBXL5 mRNA] (PMID 19030233)
- the compound inhibits the reaction [Dietary Fats results in decreased expression of FBXW7 mRNA] (PMID 19030233)
- the compound inhibits the reaction [Dietary Fats results in decreased expression of FEM1A mRNA] (PMID 19030233)
- the compound inhibits the reaction [Dietary Fats results in increased expression of FERMT2 mRNA] (PMID 19030233)
- the compound inhibits the reaction [Dietary Fats results in increased expression of FGF1 mRNA] (PMID 19030233)
- the compound inhibits the reaction [Dietary Fats results in increased expression of FMR1 mRNA] (PMID 19030233)
- the compound inhibits the reaction [Dietary Fats results in increased expression of FNDC3B mRNA] (PMID 19030233)
- the compound inhibits the reaction [3-(2-hydroxy-4-(1,1-dimethylheptyl)phenyl)-4-(3-hydroxypropyl)cyclohexanol results in increased expression of FOS protein] (PMID 12560108)
- the compound inhibits the reaction [Dietary Fats results in increased expression of FRMD4B mRNA] (PMID 19030233)
- the compound inhibits the reaction [Dronabinol results in increased expression of GFAP mRNA] (PMID 36529297)
- the compound inhibits the reaction [Dietary Fats results in increased expression of GGPS1 mRNA] (PMID 19030233)
- the compound inhibits the reaction [Dietary Fats results in increased expression of GLS mRNA] (PMID 19030233)
- the compound inhibits the reaction [Dietary Fats results in increased expression of GMFB mRNA] (PMID 19030233)
- the compound inhibits the reaction [Dietary Fats results in increased expression of GRB14 mRNA] (PMID 19030233)
- the compound inhibits the reaction [Dronabinol results in decreased expression of GRIA1] (PMID 19912468)
- the compound inhibits the reaction [Dronabinol results in decreased expression of GRIN2A] (PMID 19912468)
- the compound inhibits the reaction [Dronabinol results in decreased expression of GRIN2B] (PMID 19912468)
- the compound inhibits the reaction [Dietary Fats results in increased expression of HIF1A mRNA] (PMID 19030233)
- the compound inhibits the reaction [Dietary Fats results in increased expression of HIPK3 mRNA] (PMID 19030233)
- the compound inhibits the reaction [Dietary Fats results in increased expression of HSP90AA1 mRNA] (PMID 19030233)
- [O,O-diethyl O-3,5,6-trichloro-2-pyridyl phosphate co-treated with the compound co-treated with lipopolysaccharide, E coli O55-B5] results in increased expression of IFNG1 protein (PMID 36858108)
- [the compound co-treated with lipopolysaccharide, E coli O55-B5] results in increased expression of IFNG1 protein (PMID 36858108)
- the compound inhibits the reaction [Dietary Fats results in increased expression of IGF1 mRNA] (PMID 19030233)
- the compound inhibits the reaction [Dietary Fats results in increased expression of IGFBP5 mRNA] (PMID 19030233)
- the compound inhibits the reaction [Dronabinol promotes the reaction [lipopolysaccharide, Escherichia coli O111 B4 results in increased expression of IL10 protein]] (PMID 32385136)
- the compound inhibits the reaction [Dronabinol results in decreased expression of IL12RB2 mRNA] (PMID 14741435, 18792785)
- [the compound co-treated with SR 144528] inhibits the reaction [OMDM-1 cpd inhibits the reaction [Lipopolysaccharides results in increased secretion of IL1B protein]] (PMID 15748152)
- the compound inhibits the reaction [3-(2-hydroxy-4-(1,1-dimethylheptyl)phenyl)-4-(3-hydroxypropyl)cyclohexanol results in increased expression of IL1B] (PMID 32832534)
- the compound inhibits the reaction [OMDM-1 cpd inhibits the reaction [Lipopolysaccharides results in increased secretion of IL1B protein]] (PMID 15748152)
- the compound promotes the reaction [Lipopolysaccharides results in increased secretion of IL1B protein] (PMID 15748152)
- the compound inhibits the reaction [3-(2-hydroxy-4-(1,1-dimethylheptyl)phenyl)-4-(3-hydroxypropyl)cyclohexanol results in increased expression of IL6] (PMID 32832534)
- the compound inhibits the reaction [Dietary Fats results in increased expression of INS1 protein] (PMID 30910812)
- the compound inhibits the reaction [Dietary Fats results in increased secretion of INS1 protein] (PMID 19030233)
- the compound inhibits the reaction [LEP gene mutant form results in decreased expression of INS1 protein] (PMID 26967640)
- the compound inhibits the reaction [Dietary Fats results in increased expression of IPO11 mRNA] (PMID 19030233)
- the compound inhibits the reaction [Dietary Fats results in increased expression of IQGAP1 mRNA] (PMID 19030233)
- the compound inhibits the reaction [3-(2-hydroxy-4-(1,1-dimethylheptyl)phenyl)-4-(3-hydroxypropyl)cyclohexanol results in increased expression of IRF5] (PMID 32832534)
- the compound inhibits the reaction [Dietary Fats results in increased expression of ITGAV mRNA] (PMID 19030233)
- the compound inhibits the reaction [Dietary Fats results in increased expression of ITGB1 mRNA] (PMID 19030233)
- the compound inhibits the reaction [Dietary Fats results in increased expression of ITPR2 mRNA] (PMID 19030233)
- the compound inhibits the reaction [Dietary Fats results in increased expression of IVNS1ABP mRNA] (PMID 19030233)
- the compound inhibits the reaction [Dietary Fats results in increased expression of KIF5B mRNA] (PMID 19030233)
- MIR466J mRNA affects the reaction [the compound results in increased expression of KLF4 mRNA] (PMID 30910812)
- the compound inhibits the reaction [Dietary Fats results in decreased expression of KLF4 mRNA] (PMID 30910812)
- the compound inhibits the reaction [Dietary Fats results in increased expression of KLF6 mRNA] (PMID 19030233)
- the compound inhibits the reaction [Dietary Fats results in increased expression of KLHL9 mRNA] (PMID 19030233)
- the compound inhibits the reaction [Dietary Fats results in increased expression of KPNA3 mRNA] (PMID 19030233)
- the compound inhibits the reaction [Dietary Fats results in increased expression of KPNB1 mRNA] (PMID 19030233)
- the compound inhibits the reaction [Dietary Fats results in increased expression of LAMP2 mRNA] (PMID 19030233)
- the compound inhibits the reaction [Dietary Fats results in increased expression of LARGE1 mRNA] (PMID 19030233)
- the compound inhibits the reaction [Dietary Fats results in increased secretion of LEP protein] (PMID 19030233)
- the compound inhibits the reaction [Dietary Fats results in increased expression of LMO1 mRNA] (PMID 19030233)
- the compound inhibits the reaction [Dietary Fats results in increased expression of LRRFIP1 mRNA] (PMID 19030233)
- the compound inhibits the reaction [Dronabinol results in increased expression of MAG protein] (PMID 32956517)
- the compound results in increased expression of and results in increased lipidation of MAP1LC3B protein (PMID 31570772)
- the compound inhibits the reaction [3-(2-hydroxy-4-(1,1-dimethylheptyl)phenyl)-4-(3-hydroxypropyl)cyclohexanol results in increased phosphorylation of MAPK1 protein] (PMID 18950629)
- the compound inhibits the reaction [Dronabinol results in increased activity of MAPK1 protein] (PMID 11553284)
- the compound inhibits the reaction [Dronabinol results in increased phosphorylation of and results in increased activity of MAPK1 protein] (PMID 12657697)
- the compound inhibits the reaction [HU 211 results in increased phosphorylation of MAPK1 protein] (PMID 18950629)
- the compound inhibits the reaction [3-(2-hydroxy-4-(1,1-dimethylheptyl)phenyl)-4-(3-hydroxypropyl)cyclohexanol results in increased phosphorylation of MAPK3 protein] (PMID 18950629)
- the compound inhibits the reaction [Dronabinol results in increased activity of MAPK3 protein] (PMID 11553284)
- the compound inhibits the reaction [Dronabinol results in increased phosphorylation of and results in increased activity of MAPK3 protein] (PMID 12657697)
- the compound inhibits the reaction [HU 211 results in increased phosphorylation of MAPK3 protein] (PMID 18950629)
- the compound inhibits the reaction [3-(2-hydroxy-4-(1,1-dimethylheptyl)phenyl)-4-(3-hydroxypropyl)cyclohexanol results in increased phosphorylation of MAPK8 protein] (PMID 18950629)
- the compound inhibits the reaction [HU 211 results in increased phosphorylation of MAPK8 protein] (PMID 18950629)
- the compound inhibits the reaction [Dietary Fats results in increased expression of MARCHF6 mRNA] (PMID 19030233)

Compound: Rimonabant (MeSH D000077285)
